Possible Homo sapiens genes, matched automatically to the figure's text: CD44, NANOG, STAT3, CCL2, WNT5A, CCR5, CD24

Caption: The role of CAMs in chemoresistance and the formation of immunesuppressive microenvironment. (A) CAMs secret HA and OPN to promote the chemoresistance of OC cells. The binding of HA to CD44-Nanog complex activated the expression of Nanog-special target genes Rex1 and Sox2. Some activated Nanog interacted with STAT3 to upregulate the expression of multidrug resistance-1 (MDR1) gene. OPN activated HA/CD44/PI3K-AKT signaling pathway to promote the expression of ABC transporter proteins. (B) CAMs interact with other cells in the microenvironment to promote the formation of immunesuppressive microenvironment in OC. CAMs can secrete Wnt5a to regulate macrophage polarization and increase T regulatory cell infiltration. M2 macrophages promote the adhesion of CAMs and OC cells by overexpressing MIP-1β. The figure was created with BioRender.com.
Paper: The role of cancer-associated mesothelial cells in the progression and therapy of ovarian cancer. Aiping Zheng, et al. Front Immunol. 2022;13:1013506. PMC9577001, F2
Pathway figure: Cancer-associated mesothelial cells in the progression and therapy of ovarian cancer
